Isopentenyl diphosphate biosynthesis via DXP pathway in Plasmodium falciparum (isolate 3D7)

Class: Isoprenoid biosynthesis

Sub-pathway: isopentenyl diphosphate from 1-deoxy-D-xylulose 5-phosphate
Step 1 of 6: 1-deoxy-D-xylulose 5-phosphate reductoisomerase, apicoplastic, gene DXR, UniProt Q8IKG4, EC 1.1.1.267
  1-deoxy-D-xylulose 5-phosphate + NADPH + H(+) => 2-C-methyl-D-erythritol 4-phosphate + NADP(+) [RHEA:13717] PMID:25781377, PMID:27487410
  Cofactors: Mg(2+), Mn(2+)
  Regulation: Inhibited by fosmidomycin and its derivatives.
  Location: Plastid, apicoplast
  Function: Catalyzes the NADPH-dependent rearrangement and reduction of 1-deoxy-D-xylulose-5-phosphate (DXP) to 2-C-methyl-D-erythritol 4-phosphate (MEP).
  Evidence for the pathway: curator inference (PMID:25781377, PMID:27487410)
Step 4 of 6: 2-C-methyl-D-erythritol 2,4-cyclodiphosphate synthase, apicoplast, gene IspF, UniProt P62368, EC 4.6.1.12
  4-CDP-2-C-methyl-D-erythritol 2-phosphate = 2-C-methyl-D-erythritol 2,4-cyclic diphosphate + CMP [RHEA:23864]
  Cofactors: a divalent metal cation
  Location: Plastid, apicoplast
  Function: In the mevalonate-independent isoprenoid biosynthetic pathway, converts 4-diphosphocytidyl-2C-methyl-D-erythritol 2-phosphate into 2C-methyl-D-erythritol 2,4-cyclodiphosphate and CMP.
  Evidence for the pathway: by similarity
Step 6 of 6: 4-hydroxy-3-methylbut-2-enyl diphosphate reductase, apicoplast, gene LytB, UniProt Q8I295, EC 1.17.7.4
  dimethylallyl diphosphate + 2 oxidized [2Fe-2S]-[ferredoxin] + H2O = (2E)-4-hydroxy-3-methylbut-2-enyl diphosphate + 2 reduced [2Fe-2S]-[ferredoxin] + 2 H(+) [RHEA:24825] PMID:16289098
  isopentenyl diphosphate + 2 oxidized [2Fe-2S]-[ferredoxin] + H2O = (2E)-4-hydroxy-3-methylbut-2-enyl diphosphate + 2 reduced [2Fe-2S]-[ferredoxin] + 2 H(+) [RHEA:24488] PMID:16289098
  Cofactors: [4Fe-4S] cluster
  Location: Plastid, apicoplast
  Function: Catalyzes the conversion of 1-hydroxy-2-methyl-2-(E)-butenyl 4-diphosphate (HMBPP) into a mixture of isopentenyl diphosphate (IPP) and dimethylallyl diphosphate (DMAPP). Acts in the terminal step of the DOXP/MEP pathway for isoprenoid precursor biosynthesis.
  Evidence for the pathway: experimental (PMID:16289098)
